Rab5b (MGI:MGI:105938)
GO-CAM causal activity model. Organism: Mus musculus.

Annotated activities:
- Rab5b has GTPase activity [author statement supported by traceable reference: PMID 7789520]
- Rab5b acts causally upstream of or within regulation of endocytosis [direct assay: PMID 7789520]
- Rab5b acts causally upstream of or within endosome organization [direct assay: PMID 7789520]
Other statements:
- Rab5b (located in endocytic vesicle) [direct assay: PMID 7789520]